FTH1-CSF3R complex
Homo sapiens, CORUM

GCSFR-H-ferritin complex is involved in the regulation of intracellular ROS formation in bone-marrow hematopoietic cells. G-CSF could transiently induce the dissociation of H-ferritin from G-CSFR and increase the level of labile iron pool (LIP, a pool of redox-active iron complexes), ROS formation and phosphorylation of STAT3 in bone-marrow hematopoietic cells. The complex is localized along the plasma membrane and partly in the cytoplasm (PMID: 15123426).

Synonyms: GCSFR-H-ferritin complex
Functions: cytoplasm; plasma membrane; response to cytokine; regulation of reactive oxygen species biosynthetic process; regulation of receptor signaling pathway via STAT; response to granulocyte colony-stimulating factor; regulation of reactive oxygen species metabolic process
Cell line: HEK293 cells
Purification: anti tag coimmunoprecipitation; pull down
Reference: PMID 15123426

Subunits (2):
- CSF3R (colony stimulating factor 3 receptor): Granulocyte colony-stimulating factor receptor
- FTH1 (ferritin heavy chain 1): Ferritin heavy chain
